Biosynthesis of violacein in Chromobacterium violaceum

Organism: Chromobacterium violaceum (NCBI taxon 536)
Biosynthetic class: other ('Alkaloid')
Locus: AB032799.1
Annotation: completeness unknown, quality questionable, entry retired (Duplicate of BGC0000829).

Compounds
violacein: C20H13N3O3, 343.0957 Da; SMILES OC1=CC2=C(NC=C2C2=CC(C(=O)N2)=C2C(=O)NC3=C2C=CC=C3)C=C1; database ids npatlas:NPA015879, pubchem:9928039

See also: BGC0000829